Caption: Glucose-6 phosphate: a source of energy and carbon skeletons. The G6P is metabolized either through the glycolytic pathway or PPP, which are tightly connected, depending on metabolic demands. Non-dividing normal differentiated cells mainly depend on mitochondrial oxidative phosphorylation of pyruvate, which is produced from glycolysis, to generate ATP. During cell proliferation or starvation periods, G6P is preferentially metabolized via PPP to maintain carbon homeostasis and produce biomass. In this case, glycolysis produces pyruvate and lactate as final metabolites and becomes inefficient in producing ATP. Indeed, G6P is preferentially metabolized via PPP to provide precursors for nucleotide and amino acid biosynthesis and to provide reducing molecules in the form of NADPH used in reductive biosynthesis reactions within cells (e.g., fatty acid synthesis). Lactate is also used by the hepatocyte to produce glucose and maintain glycaemia.
Paper: Glucose-6 Phosphate, a Central Hub for Liver Carbohydrate Metabolism. Fabienne Rajas, et al. Metabolites. 2019 Dec;9(12):282. PMC6950410, F3
Pathway figure: Glucose-6 phosphate: a source of energy and carbon skeletons
